MetaCyc pathway class: L-proline Biosynthesis

ModelSEED biochemistry holds 13 reactions in this class.

Broader classes: Proteinogenic Amino Acid Biosynthesis; Amino Acid Biosynthesis

Pathways whose reactions all fall in this class (7):
- L-arginine degradation VI (arginase 2 pathway) (6 reactions)
- L-arginine degradation VII (arginase 3 pathway) (1 reactions)
- L-proline biosynthesis I (6 reactions)
- L-proline biosynthesis II (from arginine) (8 reactions)
- L-proline biosynthesis III (7 reactions)
- L-proline biosynthesis IV (2 reactions)
- trans-3-hydroxy-L-proline degradation (1 reactions)